D-ribulose 5-phosphate
Type: small molecule
Organism: Homo sapiens
Identifier: CHEBI:17363

Targets:
1. D-ribulose 5-phosphate (small molecule) up-regulates the quantity of D-ribofuranose 5-phosphate(2-) (small molecule) as its precursor. PMID 34775382
2. D-ribulose 5-phosphate (small molecule) up-regulates the quantity of D-xylulose 5-phosphate(2-) (small molecule) as its precursor. PMID 34775382